NDUFA12 (NADH dehydrogenase (ubiquinone) 1 alpha subcomplex, 12)
Signalling relations curated in SPIKE. Organism: Homo sapiens.

- Member of: HP subcomplex (complex)